An enzyme class
Reactions measured:
- ATP + Myosin light chain <-> ADP + Myosin light chain phosphate

EC 2.7.11.18, myosin-light-chain kinase (SABIO-RK enzyme)
Other names: ATP:[myosin light chain] O-phosphotransferase; [myosin-light-chain] kinase; ATP:myosin-light-chain O-phosphotransferase; calcium/calmodulin-dependent myosin light chain kinase; MLCK; MLCKase; myosin kinase; myosin light chain kinase; myosin light chain protein kinase; myosin light-chain kinase (phosphorylating); smooth-muscle-myosin-light-chain kinase; STK18
Class: Transferases > Transferring phosphorous-containing groups > Protein-serine/threonine kinases